References for The Pore-forming cyclic Lipodepsipeptide (Lipodepsipeptide) Family (TC 1.D.35)
============================================================

Agner, G., Y.A. Kaulin, P.A. Gurnev, Z. Szabo, L.V. Schagina, J.Y. Takemoto, and K. Blasko. (2000). Membrane-permeabilizing activities of cyclic lipodepsipeptides, syringopeptin 22A and syringomycin E from Pseudomonas syringae pv. syringae in human red blood cells and in bilayer lipid membranes. Bioelectrochemistry 52: 161-167.
Amrein, H., S. Makart, J. Granado, R. Shakya, J. Schneider-Pokorny, and R. Dudler. (2004). Functional analysis of genes involved in the synthesis of syringolin A by Pseudomonas syringae pv. syringae B301 D-R. Mol. Plant Microbe Interact. 17: 90-97.
Balibar, C.J., F.H. Vaillancourt, and C.T. Walsh. (2005). Generation of D amino acid residues in assembly of arthrofactin by dual condensation/epimerization domains. Chem Biol 12: 1189-1200.
Becucci, L., A. Toppi, A. Fiore, A. Scaloni, and R. Guidelli. (2016). Channel-forming activity of syringopeptin 25A in mercury-supported phospholipid monolayers and negatively charged bilayers. Bioelectrochemistry 111: 131-142. [Epub: Ahead of Print]
Becucci, L., M. Rossi, A. Fiore, A. Scaloni, and R. Guidelli. (2016). Channel-forming activity of syringopeptin 25A in mercury-supported lipid bilayers with a phosphatidylcholine distal leaflet. Bioelectrochemistry 108: 28-35.
Bender, C.L., F. Alarcón-Chaidez, and D.C. Gross. (1999). Pseudomonas syringae phytotoxins: mode of action, regulation, and biosynthesis by peptide and polyketide synthetases. Microbiol. Mol. Biol. Rev. 63: 266-292.
Buber, E., A. Stindl, N.L. Acan, T. Kocagoz, and R. Zocher. (2002). Antimycobacterial activity of lipodepsipeptides produced by Pseudomonas syringae pv syringae B359. Nat Prod Lett 16: 419-423.
Carpaneto, A., M. Dalla Serra, G. Menestrina, V. Fogliano, and F. Gambale. (2002). The phytotoxic lipodepsipeptide syringopeptin 25A from Pseudomonas syringae pv syringae forms ion channels in sugar beet vacuoles. J. Membr. Biol. 188: 237-248.
Coraiola, M., R. Paletti, A. Fiore, V. Fogliano, and M. Dalla Serra. (2008). Fuscopeptins, antimicrobial lipodepsipeptides from Pseudomonas fuscovaginae, are channel forming peptides active on biological and model membranes. J Pept Sci 14: 496-502.
Dalla Serra, M., I. Bernhart, P. Nordera, D. Di Giorgio, A. Ballio, and G. Menestrina. (1999). Conductive properties and gating of channels formed by syringopeptin 25A, a bioactive lipodepsipeptide from Pseudomonas syringae pv. syringae, in planar lipid membranes. Mol. Plant Microbe Interact. 12: 401-409.
Fogliano, V., A. Ballio, M. Gallo, S. Woo, F. Scala, and M. Lorito. (2002). Pseudomonas lipodepsipeptides and fungal cell wall-degrading enzymes act synergistically in biological control. Mol. Plant Microbe Interact. 15: 323-333.
Hutchison, M.L. and D.C. Gross. (1997). Lipopeptide phytotoxins produced by Pseudomonas syringae pv. syringae: comparison of the biosurfactant and ion channel-forming activities of syringopeptin and syringomycin. Mol. Plant Microbe Interact. 10: 347-354.
Kang, H. and D.C. Gross. (2005). Characterization of a resistance-nodulation-cell division transporter system associated with the syr-syp genomic island of Pseudomonas syringae pv. syringae. Appl. Environ. Microbiol. 71: 5056-5065.
Miao, V., R. Brost, J. Chapple, K. She, M.F. Gal, and R.H. Baltz. (2006). The lipopeptide antibiotic A54145 biosynthetic gene cluster from Streptomyces fradiae. J Ind Microbiol Biotechnol 33: 129-140.
Scaloni, A., M. Dalla Serra, P. Amodeo, L. Mannina, R.M. Vitale, A.L. Segre, O. Cruciani, F. Lodovichetti, M.L. Greco, A. Fiore, M. Gallo, C. D'Ambrosio, M. Coraiola, G. Menestrina, A. Graniti, and V. Fogliano. (2004). Structure, conformation and biological activity of a novel lipodepsipeptide from Pseudomonas corrugata: cormycin A. Biochem. J. 384: 25-36.
Scholz-Schroeder, B.K., J.D. Soule, and D.C. Gross. (2003). The sypA, sypS, and sypC synthetase genes encode twenty-two modules involved in the nonribosomal peptide synthesis of syringopeptin by Pseudomonas syringae pv. syringae B301D. Mol. Plant Microbe Interact. 16: 271-280.
Singh, S.B., J. Ondeyka, G. Harris, K. Herath, D. Zink, F. Vicente, G. Bills, J. Collado, G. Platas, A. González del Val, J. Martin, F. Reyes, H. Wang, J.N. Kahn, S. Galuska, R. Giacobbe, G. Abruzzo, T. Roemer, and D. Xu. (2013). Isolation, structure, and biological activity of Phaeofungin, a cyclic lipodepsipeptide from a Phaeosphaeria sp. Using the Genome-Wide Candida albicans Fitness Test. J Nat Prod 76: 334-345.
Szabó, Z., M. Budai, K. Blaskó, and P. Gróf. (2004). Molecular dynamics of the cyclic lipodepsipeptides' action on model membranes: effects of syringopeptin22A, syringomycin E, and syringotoxin studied by EPR technique. Biochim. Biophys. Acta. 1660: 118-130.
Szabó, Z., P. Gróf, L.V. Schagina, P.A. Gurnev, J.Y. Takemoto, E. Mátyus, and K. Blaskó. (2002). Syringotoxin pore formation and inactivation in human red blood cell and model bilayer lipid membranes. Biochim. Biophys. Acta. 1567: 143-149.